Cadmium Chloride (part 12 of 32)
Mus musculus, Comparative Toxicogenomics Database, MeSH D019256

- HSF1 protein inhibits the reaction [Cadmium Chloride results in increased expression of and results in increased phosphorylation of MAPT protein] (PMID 30213552)
- [MAP2K4 co-treated with MAP2K7] affects the reaction [Cadmium Chloride results in increased phosphorylation of HSF1 protein] (PMID 18348256)
- MAP2K4 mutant form inhibits the reaction [Cadmium Chloride results in increased phosphorylation of HSF1 protein] (PMID 18348256)
- MAP2K7 mutant form promotes the reaction [Cadmium Chloride results in increased phosphorylation of HSF1 protein] (PMID 18348256)
- [Cadmium Chloride results in increased abundance of Cadmium] which results in decreased expression of HSP25-PS1 mRNA (PMID 37325564)
- [Cadmium Chloride results in increased abundance of Cadmium] which results in increased expression of HSP90AA1 mRNA (PMID 28111341)
- [Methylnitronitrosoguanidine co-treated with Cadmium Chloride] results in increased expression of HSP90AA1 mRNA (PMID 19840844)
- [Methylnitronitrosoguanidine co-treated with Cadmium Chloride] results in increased expression of HSP90AB1 mRNA (PMID 19840844)
- [Cadmium Chloride results in increased abundance of Cadmium] which results in decreased expression of HSP90B1 mRNA (PMID 37236586)
- [Cadmium Chloride results in increased abundance of Cadmium] which results in decreased expression of HSPA13 mRNA (PMID 37236586)
- [Cadmium Chloride results in increased abundance of Cadmium] which results in decreased expression of HSPA1A mRNA (PMID 37236586, 37325564)
- [MAP2K4 co-treated with MAP2K7] affects the reaction [Cadmium Chloride results in increased expression of HSPA1A protein] (PMID 18348256)
- MAP2K4 mutant form inhibits the reaction [Cadmium Chloride results in increased expression of HSPA1A protein] (PMID 18348256)
- MAP2K7 mutant form promotes the reaction [Cadmium Chloride results in increased expression of HSPA1A protein] (PMID 18348256)
- MAPK11 mutant form inhibits the reaction [MAP2K4 mutant form inhibits the reaction [Cadmium Chloride results in increased expression of HSPA1A protein]] (PMID 18348256)
- MAPK11 mutant form promotes the reaction [Cadmium Chloride results in increased expression of HSPA1A protein] (PMID 18348256)
- MAPK12 mutant form inhibits the reaction [MAP2K4 mutant form inhibits the reaction [Cadmium Chloride results in increased expression of HSPA1A protein]] (PMID 18348256)
- MAPK12 mutant form promotes the reaction [Cadmium Chloride results in increased expression of HSPA1A protein] (PMID 18348256)
- MAPK14 mutant form inhibits the reaction [Cadmium Chloride results in increased expression of HSPA1A protein] (PMID 18348256)
- MAPK14 mutant form inhibits the reaction [MAP2K7 mutant form promotes the reaction [Cadmium Chloride results in increased expression of HSPA1A protein]] (PMID 18348256)
- MAPK1 mutant form inhibits the reaction [Cadmium Chloride results in increased expression of HSPA1A protein] (PMID 18348256)
- MAPK3 mutant form inhibits the reaction [Cadmium Chloride results in increased expression of HSPA1A protein] (PMID 18348256)
- MAPK8 mutant form inhibits the reaction [Cadmium Chloride results in increased expression of HSPA1A protein] (PMID 18348256)
- MAPK9 mutant form inhibits the reaction [Cadmium Chloride results in increased expression of HSPA1A protein] (PMID 18348256)
- [Cadmium Chloride results in increased abundance of Cadmium] which results in decreased expression of HSPA1B mRNA (PMID 37325564)
- LL Z1640-2 inhibits the reaction [Cadmium Chloride results in increased expression of HSPA1B mRNA] (PMID 15081267)
- MT1 affects the reaction [Cadmium Chloride results in increased expression of HSPA4 mRNA] (PMID 11958953)
- MT2 affects the reaction [Cadmium Chloride results in increased expression of HSPA4 mRNA] (PMID 11958953)
- [Cadmium Chloride results in increased abundance of Cadmium] which results in decreased expression of HSPA4L mRNA (PMID 37325564)
- 4-phenylbutyric acid inhibits the reaction [Cadmium Chloride results in increased expression of HSPA5 mRNA] (PMID 38242296)
- 4-phenylbutyric acid inhibits the reaction [Cadmium Chloride results in increased expression of HSPA5 protein] (PMID 38242296)
- [Cadmium Chloride results in increased abundance of Cadmium] which results in increased expression of HSPA5 protein (PMID 37261864)
- LL Z1640-2 inhibits the reaction [Cadmium Chloride results in increased expression of HSPA5 mRNA] (PMID 15081267)
- [Cadmium Chloride results in increased abundance of Cadmium] which results in decreased expression of HSPB1 mRNA (PMID 37236586)
- [Tetradecanoylphorbol Acetate co-treated with [Cadmium Chloride results in increased abundance of Cadmium]] affects the expression of HSPB1 mRNA (PMID 31904401)
- [Cadmium Chloride results in increased abundance of Cadmium] which results in decreased expression of HSPB2 mRNA (PMID 37325564)
- HSPB2 protein inhibits the reaction [Cadmium Chloride results in increased expression of and results in increased phosphorylation of MAPT protein] (PMID 30213552)
- [Cadmium Chloride results in increased abundance of Cadmium] which results in decreased expression of HSPD1 protein (PMID 37022104)
- [Cadmium Chloride results in increased abundance of Cadmium] which results in increased oxidation of HSPD1 protein (PMID 30529385)
- [Methylnitronitrosoguanidine co-treated with Cadmium Chloride] results in increased expression of HSPD1 mRNA (PMID 19840844)
- Polystyrenes inhibits the reaction [[Cadmium Chloride results in increased abundance of Cadmium] which results in decreased expression of HSPD1 protein] (PMID 37022104)
- [Cadmium Chloride results in increased abundance of Cadmium] which results in decreased expression of HSPH1 mRNA (PMID 37325564)
- [Cadmium Chloride results in increased abundance of Cadmium] which results in increased expression of HSPH1 mRNA (PMID 37236586)
- [Cadmium Chloride results in increased abundance of Cadmium] which results in increased expression of HTATIP2 mRNA (PMID 37236586)
- [Cadmium Chloride results in increased abundance of Cadmium] which results in decreased expression of HTATSF1 mRNA (PMID 37236586)
- [Cadmium Chloride results in increased abundance of Cadmium] which results in decreased expression of HTR6 mRNA (PMID 37325564)
- HTT gene mutant form promotes the reaction [Cadmium Chloride results in decreased expression of SLC11A2 protein] (PMID 30399392)
- HTT gene mutant form promotes the reaction [Cadmium Chloride results in increased phosphorylation of MAPK1 protein] (PMID 30399392)
- HTT gene mutant form promotes the reaction [Cadmium Chloride results in increased phosphorylation of MAPK3 protein] (PMID 30399392)
- HTT gene mutant form results in increased susceptibility to Cadmium Chloride (PMID 30399392)
- [HTT gene mutant form results in increased susceptibility to Cadmium Chloride] which results in increased expression of NFE2L2 protein (PMID 30399392)
- [HTT gene mutant form results in increased susceptibility to Cadmium Chloride] which results in increased phosphorylation of PRKCD protein (PMID 30399392)
- [Cadmium Chloride results in increased abundance of Cadmium] which results in increased expression of HYI mRNA (PMID 37236586)
- [Tetradecanoylphorbol Acetate co-treated with [Cadmium Chloride results in increased abundance of Cadmium]] affects the expression of HYI mRNA (PMID 31904401)
- [Cadmium Chloride results in increased abundance of Cadmium] which results in increased expression of IARS2 mRNA (PMID 37236586, 37325564)
- [Cadmium Chloride results in increased abundance of Cadmium] which results in increased expression of ICA1 mRNA (PMID 37236586)
- [Cadmium Chloride results in increased abundance of Cadmium] which results in decreased expression of ICAM1 mRNA (PMID 37236586)
- Dinoprostone inhibits the reaction [Indomethacin inhibits the reaction [Cadmium Chloride results in increased expression of ICAM1 mRNA]] (PMID 16777358)
- Dinoprostone inhibits the reaction [N-(2-cyclohexyloxy-4-nitrophenyl)methanesulfonamide inhibits the reaction [Cadmium Chloride results in increased expression of ICAM1 mRNA]] (PMID 16777358)
- Indomethacin inhibits the reaction [Cadmium Chloride results in increased expression of ICAM1 mRNA] (PMID 16777358)
- Indomethacin inhibits the reaction [Cadmium Chloride results in increased expression of ICAM1 protein] (PMID 16777358)
- lipopolysaccharide, Escherichia coli O111 B4 promotes the reaction [Cadmium Chloride results in increased expression of ICAM1 mRNA] (PMID 7536360)
- N-(2-cyclohexyloxy-4-nitrophenyl)methanesulfonamide inhibits the reaction [Cadmium Chloride results in increased expression of ICAM1 mRNA] (PMID 16777358)
- N-(2-cyclohexyloxy-4-nitrophenyl)methanesulfonamide inhibits the reaction [Cadmium Chloride results in increased expression of ICAM1 protein] (PMID 16777358)
- SN50 peptide inhibits the reaction [Cadmium Chloride results in increased expression of ICAM1 mRNA] (PMID 15240131)
- SN50 peptide inhibits the reaction [Cadmium Chloride results in increased expression of ICAM1 protein] (PMID 15240131)
- TGFB1 protein inhibits the reaction [Cadmium Chloride results in increased expression of ICAM1 protein] (PMID 11884233)
- [Cadmium Chloride results in increased abundance of Cadmium] which results in increased expression of ID1 mRNA (PMID 37236586)
- [Cadmium Chloride results in increased abundance of Cadmium] which affects the expression of ID2 mRNA (PMID 37236586)
- [Cadmium Chloride results in increased abundance of Cadmium] which results in decreased expression of ID2 mRNA (PMID 37236586)
- [Cadmium Chloride results in increased abundance of Cadmium] which results in increased expression of ID3 mRNA (PMID 37236586)
- [Cadmium Chloride results in increased abundance of Cadmium] which results in decreased expression of ID4 mRNA (PMID 37236586)
- [Cadmium Chloride results in increased abundance of Cadmium] which results in increased expression of IDH2 mRNA (PMID 37236586)
- [Cadmium Chloride results in increased abundance of Cadmium] which results in increased oxidation of IDH2 protein (PMID 30529385)
- [Cadmium Chloride results in increased abundance of Cadmium] which results in decreased expression of IDH3A mRNA (PMID 37236586)
- [Cadmium Chloride results in increased abundance of Cadmium] which results in increased oxidation of IDH3A protein (PMID 30529385)
- [Cadmium Chloride results in increased abundance of Cadmium] which results in increased expression of IDH3B mRNA (PMID 37236586)
- [Cadmium Chloride results in increased abundance of Cadmium] which results in increased oxidation of IDH3G protein (PMID 30529385)
- [Cadmium Chloride results in increased abundance of Cadmium] which results in increased expression of IDI1 mRNA (PMID 37325564)
- [Cadmium Chloride results in increased abundance of Cadmium] which results in increased expression of IDS mRNA (PMID 37236586)
- [Methylnitronitrosoguanidine co-treated with Cadmium Chloride] results in decreased expression of IER3 mRNA (PMID 19840844)
- [Cadmium Chloride results in increased abundance of Cadmium] which results in increased expression of IER5 mRNA (PMID 37236586)
- MT3 affects the reaction [Cadmium Chloride affects the expression of IFI202B mRNA] (PMID 20371981)
- [Cadmium Chloride results in increased abundance of Cadmium] which results in increased expression of IFI27 mRNA (PMID 37236586)
- [Cadmium Chloride results in increased abundance of Cadmium] which results in increased expression of IFI27L2A mRNA (PMID 37236586)
- [Tetradecanoylphorbol Acetate co-treated with [Cadmium Chloride results in increased abundance of Cadmium]] affects the expression of IFI27L2A mRNA (PMID 31904401)
- [Tetradecanoylphorbol Acetate co-treated with [Cadmium Chloride results in increased abundance of Cadmium]] affects the expression of IFI44 mRNA (PMID 31904401)
- [Cadmium Chloride results in increased abundance of Cadmium] which results in increased expression of IFIT1 mRNA (PMID 37236586)
- [Cadmium Chloride results in increased abundance of Cadmium] which results in increased expression of IFIT3 mRNA (PMID 37236586)
- [Cadmium Chloride results in increased abundance of Cadmium] which results in increased expression of IFITM3 mRNA (PMID 37236586)
- [Cadmium Chloride results in increased abundance of Cadmium] which results in decreased expression of IFNAR1 mRNA (PMID 37325564)
- butane-2,3-dione thiosemicarbazone oxime inhibits the reaction [Cadmium Chloride results in increased expression of IFNG protein] (PMID 23038000)
- lipopolysaccharide, Escherichia coli O111 B4 promotes the reaction [Cadmium Chloride results in increased expression of IFNG mRNA] (PMID 7536360)
- piperidine inhibits the reaction [Cadmium Chloride results in decreased secretion of IFNG protein] (PMID 17706638)
- [Cadmium Chloride results in increased abundance of Cadmium] which results in increased expression of IFNGR2 mRNA (PMID 37236586)
- MT3 affects the reaction [Cadmium Chloride affects the expression of IFRD1 mRNA] (PMID 20371981)
- [Cadmium Chloride results in increased abundance of Cadmium] which results in decreased expression of IFT172 mRNA (PMID 37325564)
- [Cadmium Chloride results in increased abundance of Cadmium] which results in increased expression of IFT20 mRNA (PMID 37236586)
- [Cadmium Chloride results in increased abundance of Cadmium] which results in increased expression of IFT22 mRNA (PMID 37236586)
- [Cadmium Chloride results in increased abundance of Cadmium] which results in increased expression of IFT27 mRNA (PMID 37236586)
- [Cadmium Chloride results in increased abundance of Cadmium] which results in increased expression of IFT46 mRNA (PMID 37236586)
- [Cadmium Chloride results in increased abundance of Cadmium] which results in decreased expression of IFT70B mRNA (PMID 37236586)
- [Cadmium Chloride results in increased abundance of Cadmium] which results in increased expression of IFT80 mRNA (PMID 37236586)
- [Cadmium Chloride results in increased abundance of Cadmium] which results in increased expression of IFT88 mRNA (PMID 37236586)
- [Cadmium Chloride results in increased abundance of Cadmium] which results in decreased expression of IGF1 mRNA (PMID 29373603, 31614173)
- [Tetradecanoylphorbol Acetate co-treated with [Cadmium Chloride results in increased abundance of Cadmium]] affects the expression of IGF1 mRNA (PMID 31904401)
- [Cadmium Chloride results in increased abundance of Cadmium] which results in decreased expression of IGF1R mRNA (PMID 29373603)
- [Cadmium Chloride results in increased abundance of Cadmium] which results in increased expression of IGF1R mRNA (PMID 33259630)
- [Cadmium Chloride results in increased abundance of Cadmium] which results in decreased expression of IGF2OS mRNA (PMID 37325564)
- [Cadmium Chloride results in increased abundance of Cadmium] which results in decreased expression of IGFBP1 mRNA (PMID 37236586)
- [Cadmium Chloride results in increased abundance of Cadmium] which results in increased expression of IGFBP2 mRNA (PMID 37236586)
- [Cadmium Chloride results in increased abundance of Cadmium] which results in decreased expression of IGFBP3 mRNA (PMID 33259630, 37236586)
- [Cadmium Chloride results in increased abundance of Cadmium] which results in increased expression of IGFBP4 mRNA (PMID 37236586)
- [Cadmium Chloride results in increased abundance of Cadmium] which affects the expression of IGFBP5 mRNA (PMID 37236586)
- [Cadmium Chloride results in increased abundance of Cadmium] which results in increased expression of IGFBP5 mRNA (PMID 37236586)
- [Cadmium Chloride results in increased abundance of Cadmium] which results in decreased expression of IGFBP6 mRNA (PMID 37325564)
- [Cadmium Chloride results in increased abundance of Cadmium] which results in decreased expression of IGFBP7 mRNA (PMID 33259630)
- [Cadmium Chloride results in increased abundance of Cadmium] which results in increased expression of IGFBP7 mRNA (PMID 37236586)
- [Cadmium Chloride results in increased abundance of Cadmium] which results in decreased expression of IGHA mRNA (PMID 37325564)
- [Cadmium Chloride results in increased abundance of Cadmium] which results in increased expression of IGSF5 mRNA (PMID 37236586)
- [Cadmium Chloride results in increased abundance of Cadmium] which results in increased expression of IGSF9 mRNA (PMID 28111341)
- [Cadmium Chloride results in increased abundance of Cadmium] which results in increased expression of IHH mRNA (PMID 37236586)
- [Cadmium Chloride results in increased abundance of Cadmium] which results in increased expression of IIGP1C mRNA (PMID 37236586)
- arjunolic acid inhibits the reaction [Cadmium Chloride results in increased phosphorylation of IKBKB protein] (PMID 21420465)
- [Cadmium Chloride results in increased abundance of Cadmium] which results in increased expression of IKBKE mRNA (PMID 37236586)
- Acetylcysteine inhibits the reaction [Cadmium Chloride results in increased secretion of IL1 protein] (PMID 38241915)
- baicalin promotes the reaction [Acetylcysteine inhibits the reaction [Cadmium Chloride results in increased secretion of IL1 protein]] (PMID 38241915)
- Choline inhibits the reaction [Cadmium Chloride results in increased secretion of IL1 protein] (PMID 38241915)
- TFAM inhibits the reaction [Cadmium Chloride results in increased secretion of IL1 protein] (PMID 38241915)
- butane-2,3-dione thiosemicarbazone oxime inhibits the reaction [Cadmium Chloride results in decreased expression of IL10 protein] (PMID 23038000)
- [Cadmium Chloride results in increased abundance of Cadmium] which results in decreased expression of IL10 mRNA (PMID 32917723)
- [Cadmium Chloride results in increased abundance of Cadmium] which results in increased expression of IL10 mRNA (PMID 33359024)
- [Cadmium Chloride results in increased abundance of Cadmium] which results in increased expression of IL10RB mRNA (PMID 37236586)
- [Cadmium Chloride results in increased abundance of Cadmium] which results in increased expression of IL13 mRNA (PMID 33359024)
- [Cadmium Chloride results in increased abundance of Cadmium] which affects the expression of IL13RA1 mRNA (PMID 37236586)
- [Cadmium Chloride results in increased abundance of Cadmium] which results in decreased expression of IL13RA2 mRNA (PMID 37236586)
- [Cadmium Chloride results in increased abundance of Cadmium] which results in decreased expression of IL15 mRNA (PMID 37236586)
- [Cadmium Chloride results in increased abundance of Cadmium] which results in increased expression of IL15RA mRNA (PMID 37236586)
- [Cadmium Chloride results in increased abundance of Cadmium] which results in increased expression of IL17RC mRNA (PMID 28111341)
- [Cadmium Chloride results in increased abundance of Cadmium] which results in increased expression of IL17RD mRNA (PMID 37236586)
- 4-phenylbutyric acid inhibits the reaction [Cadmium Chloride results in increased expression of IL18 mRNA] (PMID 30796460)
- Acetylcysteine inhibits the reaction [Cadmium Chloride results in increased secretion of IL18 protein] (PMID 38241915)
- baicalin promotes the reaction [Acetylcysteine inhibits the reaction [Cadmium Chloride results in increased secretion of IL18 protein]] (PMID 38241915)
- [Cadmium Chloride results in increased abundance of Cadmium] which results in increased expression of IL18 mRNA (PMID 33359024)
- Choline inhibits the reaction [Cadmium Chloride results in increased secretion of IL18 protein] (PMID 38241915)
- TFAM inhibits the reaction [Cadmium Chloride results in increased secretion of IL18 protein] (PMID 38241915)
- [Cadmium Chloride results in increased abundance of Cadmium] which results in increased expression of IL1A mRNA (PMID 33359024)
- lipopolysaccharide, Escherichia coli O111 B4 promotes the reaction [Cadmium Chloride results in increased expression of IL1A mRNA] (PMID 7536360)
- lipopolysaccharide, Escherichia coli O111 B4 promotes the reaction [Cadmium Chloride results in increased secretion of IL1A protein] (PMID 7536360)
- 4-phenylbutyric acid inhibits the reaction [Cadmium Chloride results in increased cleavage of IL1B protein] (PMID 30796460)
- 4-phenylbutyric acid inhibits the reaction [Cadmium Chloride results in increased expression of IL1B mRNA] (PMID 30796460)
- Acetylcysteine inhibits the reaction [Cadmium Chloride results in increased expression of IL1B mRNA] (PMID 23948867)
- Acetylcysteine inhibits the reaction [Cadmium Chloride results in increased expression of IL1B protein] (PMID 23948867)
- [Cadmium Chloride results in increased abundance of Cadmium] which results in increased expression of IL1B mRNA (PMID 33359024)
- [Cadmium Chloride results in increased abundance of Cadmium] which results in increased expression of IL1B protein (PMID 33359024, 35870590)
- Cadmium Chloride results in increased expression of and results in increased cleavage of IL1B protein (PMID 39587603)
- caffeic acid phenethyl ester inhibits the reaction [Cadmium Chloride results in increased expression of IL1B protein] (PMID 34743973)
- fargesin inhibits the reaction [Cadmium Chloride results in increased expression of IL1B protein] (PMID 35983679)
- Gefitinib inhibits the reaction [Cadmium Chloride results in increased expression of IL1B mRNA] (PMID 23948867)
- Gefitinib inhibits the reaction [Cadmium Chloride results in increased expression of IL1B protein] (PMID 23948867)
- lipopolysaccharide, Escherichia coli O111 B4 promotes the reaction [Cadmium Chloride results in increased expression of IL1B mRNA] (PMID 7536360)
- Melatonin inhibits the reaction [Cadmium Chloride results in increased expression of IL1B mRNA] (PMID 35844137)
- mitoquinone inhibits the reaction [Cadmium Chloride results in increased cleavage of IL1B protein] (PMID 39587603)
- mitoquinone inhibits the reaction [Cadmium Chloride results in increased expression of IL1B mRNA] (PMID 39587603)
- neoisoliquiritin inhibits the reaction [Cadmium Chloride results in increased expression of IL1B protein] (PMID 38401882)
- RU.521 inhibits the reaction [Cadmium Chloride results in increased expression of and results in increased cleavage of IL1B protein] (PMID 39587603)
- RU.521 inhibits the reaction [Cadmium Chloride results in increased expression of IL1B mRNA] (PMID 39587603)
- [Cadmium Chloride results in increased abundance of Cadmium] which results in decreased expression of IL1R1 mRNA (PMID 37236586)
- piperidine inhibits the reaction [Cadmium Chloride results in decreased secretion of IL2 protein] (PMID 17706638)
- [Cadmium Chloride results in increased abundance of Cadmium] which results in decreased expression of IL21R mRNA (PMID 37325564)
- [Cadmium Chloride results in increased abundance of Cadmium] which results in decreased expression of IL22RA1 mRNA (PMID 37236586)
- Cadmium Chloride inhibits the reaction [lipopolysaccharide, Escherichia coli O111 B4 results in decreased secretion of IL23A protein] (PMID 24583143)
- lipopolysaccharide, Escherichia coli O111 B4 inhibits the reaction [Cadmium Chloride results in increased secretion of IL23A protein] (PMID 24583143)
- baicalin promotes the reaction [Acetylcysteine inhibits the reaction [Cadmium Chloride results in increased secretion of IL6 protein]] (PMID 38241915)
- butane-2,3-dione thiosemicarbazone oxime inhibits the reaction [Cadmium Chloride results in increased expression of IL6 protein] (PMID 23038000)
- [Cadmium Chloride results in increased abundance of Cadmium] which results in increased expression of IL6 protein (PMID 39396604)
- caffeic acid phenethyl ester inhibits the reaction [Cadmium Chloride results in increased expression of IL6 protein] (PMID 34743973)
- Choline inhibits the reaction [Cadmium Chloride results in increased secretion of IL6 protein] (PMID 38241915)
- Melatonin inhibits the reaction [Cadmium Chloride results in increased expression of IL6 mRNA] (PMID 35844137)
- NFE2L2 inhibits the reaction [Cadmium Chloride results in increased expression of IL6 protein] (PMID 39938575)
- [sodium arsenite co-treated with Cadmium Chloride co-treated with lead nitrate co-treated with Mercuric Chloride co-treated with chromium trioxide co-treated with chromium trioxide co-treated with manganese chloride co-treated with ferric chloride] results in increased expression of IL6 protein (PMID 39414706)
- [Tetradecanoylphorbol Acetate co-treated with [Cadmium Chloride results in increased abundance of Cadmium]] affects the expression of IL6 mRNA (PMID 31904401)
- TFAM inhibits the reaction [Cadmium Chloride results in increased secretion of IL6 protein] (PMID 38241915)
- [Cadmium Chloride results in increased abundance of Cadmium] which results in increased expression of ILF3 mRNA (PMID 37236586)
- [Cadmium Chloride results in increased abundance of Cadmium] which results in increased expression of ILVBL mRNA (PMID 37236586)
- [Cadmium Chloride results in increased abundance of Cadmium] which results in increased expression of IMMP2L mRNA (PMID 37236586)
- MT3 affects the reaction [Cadmium Chloride affects the expression of IMPACT mRNA] (PMID 20371981)
- [Cadmium Chloride results in increased abundance of Cadmium] which results in decreased expression of IMPDH1 mRNA (PMID 37236586)
- [Cadmium Chloride results in increased abundance of Cadmium] which results in decreased expression of INAFM2 mRNA (PMID 37236586)
- [Cadmium Chloride results in increased abundance of Cadmium] which results in increased expression of INF2 mRNA (PMID 37236586)
- [Cadmium Chloride results in increased abundance of Cadmium] which results in decreased expression of INHBA mRNA (PMID 37236586)
- [Cadmium Chloride results in increased abundance of Cadmium] which results in increased expression of INMT mRNA (PMID 37236586, 37325564)
- [Cadmium Chloride results in increased abundance of Cadmium] which results in increased expression of INO80 mRNA (PMID 37236586)
- [Cadmium Chloride results in increased abundance of Cadmium] which results in decreased expression of INPP4A mRNA (PMID 37325564)
- [Cadmium Chloride results in increased abundance of Cadmium] which results in increased expression of INPP4A mRNA (PMID 37236586)
- [Cadmium Chloride results in increased abundance of Cadmium] which results in increased expression of INPP4B mRNA (PMID 37236586)
- [Cadmium Chloride results in increased abundance of Cadmium] which results in decreased expression of INPP5A mRNA (PMID 37325564)
- [Cadmium Chloride results in increased abundance of Cadmium] which results in decreased expression of INPPL1 mRNA (PMID 37236586)
- [Cadmium Chloride co-treated with methylmercuric chloride] results in increased expression of INS1 protein (PMID 27814245)
- [Cadmium Chloride results in increased abundance of Cadmium] inhibits the reaction [Glucose results in increased secretion of INS1 protein] (PMID 33038468)
- [Cadmium Chloride results in increased abundance of Cadmium] which results in decreased expression of INSC mRNA (PMID 37236586)
- [Cadmium Chloride results in increased abundance of Cadmium] which results in increased expression of INSIG1 mRNA (PMID 37236586)
- [Cadmium Chloride results in increased abundance of Cadmium] which results in decreased expression of INSIG2 mRNA (PMID 37236586)
- [Cadmium Chloride results in increased abundance of Cadmium] which results in increased expression of INSR mRNA (PMID 33259630, 38382403)
- [Cadmium Chloride results in increased abundance of Cadmium] which results in decreased expression of INSYN2A mRNA (PMID 28111341)
- [Cadmium Chloride results in increased abundance of Cadmium] which results in decreased expression of INTS10 mRNA (PMID 37236586)
- [Cadmium Chloride results in increased abundance of Cadmium] which results in decreased expression of INTS12 mRNA (PMID 37236586)
- [Cadmium Chloride results in increased abundance of Cadmium] which results in increased expression of INTS2 mRNA (PMID 37236586)
- [Cadmium Chloride results in increased abundance of Cadmium] which results in decreased expression of INTS5 mRNA (PMID 37236586)
- [Cadmium Chloride results in increased abundance of Cadmium] which results in increased expression of INTS5 mRNA (PMID 28111341)
- [Cadmium Chloride results in increased abundance of Cadmium] which results in decreased expression of INTS6L mRNA (PMID 37236586, 37325564)
- [Cadmium Chloride results in increased abundance of Cadmium] which affects the expression of INTS8 mRNA (PMID 37236586)
- [Cadmium Chloride results in increased abundance of Cadmium] which results in increased expression of INTU mRNA (PMID 37236586)
- [Cadmium Chloride results in increased abundance of Cadmium] which results in decreased expression of IP6K2 mRNA (PMID 37236586)
- [Cadmium Chloride results in increased abundance of Cadmium] which results in increased expression of IPO7 mRNA (PMID 37325564)
- [Cadmium Chloride results in increased abundance of Cadmium] which results in increased expression of IPP mRNA (PMID 37236586)
- [Cadmium Chloride results in increased abundance of Cadmium] which results in increased expression of IQGAP3 mRNA (PMID 37325564)
- [Cadmium Chloride results in increased abundance of Cadmium] which results in increased expression of IQSEC2 mRNA (PMID 37236586)
- [Cadmium Chloride results in increased abundance of Cadmium] which results in increased expression of IRAG1 mRNA (PMID 37236586)
